One subsystem of Curated model of A. baumannii ATCC 19606 (BioModels MODEL2406250008), a genome-scale metabolic model of Acinetobacter baumannii ATCC 19606 = CIP 70.34 = JCM 6841: 4 reactions and 7 genes.

1. Phenylacetate:CoA ligase, EC 6.2.1.30
   ATP + Phenylacetic acid + CoA => AMP + Diphosphate + Phenylacetyl-CoA  (cytoplasm)
   Genes: PROKKA_03675

2. phenylacetyl-CoA:oxygen oxidoreductase (1,2-epoxidizing), EC 1.14.13.149
   NADPH + Oxygen + H+ + Phenylacetyl-CoA <=> H2O + NADP+ + 2-(1,2-Epoxy-1,2-dihydrophenyl)acetyl-CoA  (cytoplasm)
   Genes: PROKKA_03669 and PROKKA_03667 and PROKKA_03666 and PROKKA_03668 and PROKKA_03670

3. 2-oxepin-2(3H)-ylideneacetyl-CoA hydrolyase, EC 3.3.2.12
   H2O + 2-Oxepin-2(3H)-ylideneacetyl-CoA <=> 3-Oxo-5,6-dehydrosuberyl-CoA semialdehyde  (cytoplasm)
   Genes: PROKKA_03665

4. 3-oxo-5,6-dehydrosuberyl-CoA semialdehyde:NADP+ oxidoreductase, EC 1.17.1.7
   H2O + NADP+ + 3-Oxo-5,6-dehydrosuberyl-CoA semialdehyde <=> NADPH + H+ + 3-Oxo-5,6-dehydrosuberyl-CoA  (cytoplasm)
   Genes: PROKKA_03665

Subsystem: Phenylalanine metabolism; rn01120 Microbial metabolism in diverse environments